Type: complex
Organism: Homo sapiens

Curated causal relations that act on it:
1. Fibrinolysis (phenotype) down-regulates [this complex] (indirect).
  Evidence (PMID 1447176; Homo sapiens, blood plasma): The fibrinolytic system is sequentially composed of plasminogen activation and [this complex] degradation [1, 2]. Three distinct inhibitors of the fibrinolytic system that differently regulate these two steps are plasminogen activator inhibitor type-1 (PAI-1), α2-antiplasmin (α2AP) and thrombin activatable fibrinolysis inhibitor (TAFI) [3]. PAI-1 limits the amount of free tissue-type plasminogen activator (tPA) both in plasma and on vascular endothelial cells (VECs), and regulates plasminogen activation potential to dissolve [this complex]
2. Fibrinogen (complex: FGA, FGB, FGG) is a component of [this complex].
  Evidence (PMID 18544683; Homo sapiens, blood plasma): A [this complex] clot is the final product of the blood clotting cascade. Thrombin catalyzes release of fibrinopeptide A from fibrinogen to create [this complex] monomers, which then aggregate to protofibrils. Proteolytic release of fibrinopeptide B by thrombin permits lateral protofibril aggregation, resulting in a three-dimensional [this complex] gel. [this complex] clots were formed as described for turbidity experiments, in which the fibrinogen, calcium, and polyP (when included) were preincubated for 15 minutes before adding thrombin.

Regulated entity: Fibrin
Identifier: SIGNOR-C317
Members: Fibrinogen